# AT1G04540, calcium-dependent lipid-binding domain-containing protein (Arabidopsis thaliana)

Lipid-related gene in the LIPID MAPS Proteome Database (LMP010002). Gene ID 839498. UniProt F4I5P7.

Synonyms: T1G11.21; T1G11_21
GO component: membrane (IDA)
Domains: C2 domain